Type: protein
Organism: Homo sapiens

Curated causal relations that act on it:
- HOXB7 (Homeobox protein Hox-B7) up-regulates the activity of [this protein] by binding; target in LMX1B/SFPQ/PSPC1 complex.
  Evidence (PMID 17308091; Homo sapiens, SK-BR-3 cell): Ku70 and Ku80 associated with HOXB7 in vivo. Ku70/Ku80 heterodimer formation is a prerequisite for HOXB7 binding. interaction between Ku70/80 and HOXB7 may affect the catalytic activity of DNA-PK. HOXB7 stimulates DNA-PK activity
- CTDSP1 (Carboxy-terminal domain RNA polymerase II polypeptide A small phosphatase 1) up-regulates the activity of [this protein] by dephosphorylation.
  Evidence (PMID 32764831; Homo sapiens): CTDSP1 activates DNA-PKcs and enhances DNA-PKcs dependent topoI degradation in response to irinotecan . Our novel finding indicates that CTDSP1 dephosphorylates DNA-PKcs, changes its kinase activity, and regulates irinotecan-induced topoI degradation.
- PPP6C (Serine/threonine-protein phosphatase 6 catalytic subunit) up-regulates the activity of [this protein] by dephosphorylation.
  Evidence (PMID 19198648; Homo sapiens): In addition, siRNA knockdown of either PP6R1 or PP6 significantly decreased IR activation of DNA-PK, suggesting that PP6 activates DNA-PK by association and dephosphorylation. PP6 may dephosphorylate sites in DNA-PKcs to reduce binding with heterodimer Ku proteins, because DNA-PK activation completely depends on Ku-mediated complex formation with DNA.
- ATM (Serine-protein kinase ATM) up-regulates [this protein] by phosphorylation at Thr2609 (LTPMFVEtQASQGTL).
  Evidence (PMID 17189255; Homo sapiens): Atm mediates dna-pkcs phosphorylation at thr-2609 as well as at the adjacent (s/t)q motifs within the thr-2609 cluster. In addition, our data suggest that dna-pkcs- and atm-mediated dna-pkcs phosphorylations are cooperative and required for the full activation of dna-pkcs and the subsequent dsb repair.
- ATR (Serine/threonine-protein kinase ATR) up-regulates [this protein] by phosphorylation at Thr2609 (LTPMFVEtQASQGTL).
  Evidence (PMID 16908529; Homo sapiens): Finally, in vitro atr-mediated phosphorylation at the t2609 cluster was further confirmed by western blot analysis using phosphospecific antibodies against t2647 (fig. ?(Fig.7e),7e), suggesting that dna-pkcs could be the direct target of atr kinase.
- PLK1 (Serine/threonine-protein kinase PLK1) up-regulates the activity of [this protein] by phosphorylation at Ser3205 (TPLPEDNsMNVDQDG).
  Evidence (PMID 24844881; Homo sapiens): Moreover, PLK1 phosphorylates DNA-PKcs directly on Ser 3205 invitro, suggesting that DNA-PKcs Ser 3205 is a direct target of PLK1 in mitosis.
- [this protein] ([this protein]) up-regulates the activity of [this protein] by phosphorylation at Ser2624 (QTRTQEGsLSARWPV), Thr2620 (QGTLQTRtQEGSLSA), Ser3205 (TPLPEDNsMNVDQDG), Thr2609 (LTPMFVEtQASQGTL), Thr2647 (QQHDFTLtQTADGRS), Ser2612 (MFVETQAsQGTLQTR), Thr2638 (VAGQIRAtQQQHDFT).
  Evidence (PMID 12186630; in vitro): We have identified seven in vitro autophosphorylation sites in DNA-PKcs. Six of these sites (Thr2609, Ser2612, Thr2620, Ser2624, Thr2638 and Thr2647) are clustered in a region of 38 amino acids in the central region of the protein. Five of these sites (Thr2609, Ser2612, Thr2638, Thr2647 and Ser3205) are conserved between six vertebrate species. Moreover, we show that DNA-PKcs is phosphorylated in vivo at Thr2609, Ser2612, Thr2638 and Thr2647 in okadaic acid-treated human cells.   Thus phosphorylation of DNA-PKcs at one or more of the autophosphorylation sites identified in this study is likely to be required for DNA-PKcs function.
- [this protein] ([this protein]) up-regulates [this protein] by phosphorylation at Ser2056 (VQSYSYSsQDPRPAT), Thr2609 (LTPMFVEtQASQGTL).
  Evidence (PMID 17189255; Homo sapiens): Ir-induced dna-pkcs phosphorylation at thr-2609 and ser-2056, however, exhibits distinct kinetics indicating that they are differentially regulated. Although dna-pkcs autophosphorylates itself at ser-2056 after ir, in addition, our data suggest that dna-pkcs- and atm-mediated dna-pkcs phosphorylations are cooperative and required for the full activation of dna-pkcs and the subsequent dsb repair.
  Evidence (PMID 17189255; Homo sapiens): Ir-induced dna-pkcs phosphorylation at thr-2609 and ser-2056, however, exhibits distinct kinetics indicating that they are differentially regulated. Although dna-pkcs autophosphorylates itself at ser-2056 after ir, we have reported here that atm mediates dna-pkcs phosphorylation at thr-2609 as well as at the adjacent (s/t)q motifs within the thr-2609 cluster.
- RET (Proto-oncogene tyrosine-protein kinase receptor Ret) up-regulates the activity of [this protein] by phosphorylation at Ser2056 (VQSYSYSsQDPRPAT).
  Evidence (PMID 26065416; Homo sapiens): Phosphorylation of DNA-PKcs at s2056 is elevated in RET expressing cells and can be reduced by RET inhibition.
- XRCC6 (DNA repair protein Ku70) up-regulates [this protein] by relocalization.
  Evidence (PMID 19133841; Homo sapiens): Ku and dna-pkcs only interact in the presence of dna and recruitment of dna-pkcs to sites of dna damage in vivo is ku-dependent. Inward translocation of ku allows dna-pkcs to interact with the extreme termini of the dna, allowing two dna-pkcs molecules to interact across the dsb in a so-called synaptic complex . This interaction stimulates the kinase activity of dna-pkcs, promoting phosphorylation in trans across the dsb (discussed in more detail below). Once assembled at the dna ends, the dna-pkcs-ku-dsb complex serves to tether the ends of the dsb together and protects the dna ends from nuclease attack.
- 8-(4-dibenzothiophenyl)-2-(4-morpholinyl)-1-benzopyran-4-one (chemical) down-regulates [this protein] by chemical inhibition.
  Evidence (Other; Homo sapiens; Selleck)
- PI-103 (chemical) down-regulates [this protein] by chemical inhibition.
  Evidence (Other; Homo sapiens; Selleck)
- PIK-75 Hydrochloride (chemical) down-regulates [this protein] by chemical inhibition.
  Evidence (Other; Homo sapiens; Selleck)
- PP121 (chemical) down-regulates [this protein] by chemical inhibition.
  Evidence (Other; Homo sapiens; Selleck)
- LYN (Tyrosine-protein kinase Lyn) down-regulates the activity of [this protein] by phosphorylation.
  Evidence (PMID 9748231; Homo sapiens): The interaction between Lyn and DNA-PKcs inhibits DNA-PKcs activity and the ability of DNA-PKcs to form a complex with Ku/DNA. We also show that Lyn phosphorylates DNA-PKcs but not Ku in vitro.
- [this protein] ([this protein]) down-regulates [this protein] by phosphorylation at Thr3950 (GHAFGSAtQFLPVPE).
  Evidence (PMID 17189255; Homo sapiens): Ir-induced dna-pkcs phosphorylation at thr-2609 and ser-2056, however, exhibits distinct kinetics indicating that they are differentially regulated. Although dna-pkcs autophosphorylates itself at ser-2056 after ir, we have reported here that atm mediates dna-pkcs phosphorylation at thr-2609 as well as at the adjacent (s/t)q motifs within the thr-2609 cluster.
- RNF144A (E3 ubiquitin-protein ligase RNF144A) destabilizes [this protein] by polyubiquitination.
  Evidence (PMID 24979766; Homo sapiens, HEK-293 cell): We show that RNF144A induces ubiquitination of DNA-PKcs in vitro and in vivo and promotes its degradation.

Regulated entity: PRKDC
Identifier: P78527
Protein name: DNA-dependent protein kinase catalytic subunit